Ku70:Ku80 complex is in the nucleus
GO-CAM causal activity model. Organism: Saccharomyces cerevisiae S288C.
Gene products: CPX-1732

Activities:
1. activity of CPX-1732 [PMID 8754818]
   occurs in: nucleus [PMID 8754818]